Reaction: ATP + L-Proline <-> Diphosphate + AMP + L-Prolyl-[pcp] (SABIO-RK)
Pathways: Biosynthesis of secondary metabolites; Metabolic pathways; Novobiocin biosynthesis; Prodigiosin biosynthesis
KEGG Reaction: R06746